PIM2 (pim-2 oncogene)
Signalling relations curated in SPIKE. Organism: Homo sapiens.

- Interacts with: HNRNPH3 (IP) [PMID 16169070, 16713569]; ATXN1 (IP) [PMID 16713569]; FBH1 (IP) [PMID 16169070, 16713569]; MDM2 [PMID 19166854]; NDUFB8 (IP) [PMID 16169070, 16713569]; BAD (IP) [PMID 16713569]; RPL21 (IP) [PMID 16169070, 16713569]; CUTC (IP) [PMID 16189514, 16713569]